Curated chemical-gene interactions, Comparative Toxicogenomics Database
Organism: Rattus norvegicus

The compound results in decreased expression of protein:
- Slc26a1 (PMID 19002488)

The compound results in increased expression of protein:
- Slc5a2 (PMID 22262063)

Compound: estradiol dipropionate (MeSH C023482)
